Inorganic pyrophosphatase (IPP1, YBR011C, UniProt P00817); also called Pyrophosphate phospho-hydrolase, PPase

Organism: Saccharomyces cerevisiae S288C
EC: 3.6.1.1
Location: Cytoplasm
General function: Involved in magnesium ion binding
Specific function: Diphosphate + H(2)O = 2 phosphate

Reactions
Pyrophosphate + water => phosphate + hydron

Pathways
Oxidative phosphorylation (PW002461); Oxidative phosphorylation (ec00190)

Metabolites
Pyrophosphate; hydron; water; phosphate

Gene Ontology
Component: intracellular part; cytoplasm; cell part
Function: binding; ion binding; cation binding; metal ion binding; hydrolase activity; magnesium ion binding; hydrolase activity, acting on acid anhydrides; hydrolase activity, acting on acid anhydrides, in phosphorus-containing anhydrides; catalytic activity; pyrophosphatase activity; inorganic diphosphatase activity
Process: cellular metabolic process; phosphorus metabolic process; phosphate metabolic process; metabolic process

References
PMID 2849749, PMID 7813418, PMID 17322287, PMID 340461, PMID 7895733, PMID 8935650, PMID 1322842, PMID 6101539, PMID 14562106, PMID 15665377, PMID 17330950, PMID 17563356, PMID 18407956, PMID 8994974, PMID 9878371, PMID 2160278